vapa (ZFIN:ZDB-GENE-030131-6540)
GO-CAM causal activity model. Organism: Danio rerio.

Annotated activities:
- vapa acts causally upstream of or within regulation of heart contraction [mutant phenotype: PMID 29879376]